L-xylulose reductase (MGC114658 protein, dcxr, UniProt Q4QR61)

Organism: not recorded

Reactions catalysed
D-Xylitol + NADP <=> L-Threo-2-pentulose + NADPH + Hydrogen Ion